Cyclic AMP-dependent transcription factor ATF-4 (gene ATF4, UniProt P18848, HMDBP08114, locus 22q13.1); also called Activating transcription factor 4, CREB-2, Cyclic AMP-responsive element-binding protein 2, DNA-binding protein TAXREB67, Tax-responsive enhancer element-binding protein 67, TaxREB67, cAMP-dependent transcription factor ATF-4, cAMP-responsive element-binding protein 2

Organism: Homo sapiens
Location: Cell membrane; Nucleus; Cytoplasm
General function: Involved in sequence-specific DNA binding transcription factor activity
Specific function: Transcriptional activator. Binds the cAMP response element (CRE) (consensus:5'-GTGACGT[AC][AG]-3'), a sequence present in many viral and cellular promoters. It binds to a Tax- responsive enhancer element in the long terminal repeat of HTLV-I
Domains: bZIP_1 (PF00170)

Associated metabolites
Cyclic AMP

Gene Ontology
Function: protein dimerization activity; sequence-specific dna binding transcription factor activity; sequence-specific dna binding; dna binding; nucleic acid binding; protein binding; binding
Process: regulation of gene expression; regulation of transcription; regulation of transcription, dna-dependent; regulation of macromolecule metabolic process; regulation of metabolic process; regulation of biological process; biological regulation

References
PMID 15489334, PMID 10591208, PMID 19413330, PMID 2516827, PMID 1847461, PMID 1534408, PMID 15911876, PMID 16682973, PMID 11018027